EC 4.1.1.18, lysine decarboxylase (SABIO-RK enzyme)
Other names: L-lysine carboxy-lyase (cadaverine-forming); L-lysine carboxy-lyase
Class: Lyases > Carbon-carbon lyases > carboxy-lyases

Reactions measured:
- L-Lysine <-> CO2 + Cadaverine